TAK 044
organism not stated, Comparative Toxicogenomics Database, MeSH C088196

Interactions in context:
- TAK 044 binds to and results in decreased activity of EDNRA protein (PMID 11327643)
- TAK 044 binds to and results in decreased activity of EDNRB protein (PMID 11327643)
